One subsystem of iECP_1309, a genome-scale metabolic model of Escherichia coli 536: 1 reaction.

reaction | equation | compartment | EC | gene rule | PMID
Urocanase | H2O + Urocanate -> 4-Imidazolone-5-propanoate | cytosol | 4.2.1.49 | - | - Closed in the default model.

Subsystem: Histidine metabolism